MNXR119198: protein-N(pi)-phosphohistidine--N-acetyl-D-glucosamine phosphotransferase

Reaction: N-Acetylglucosamine 6-phosphate (MNXM1364173) [side 1] + an [HPr]-L-histidine (MNXM162244) [side 1] = an [HPr protein]-Npi-phospho-L-histidine (MNXM162243) [side 1] + 2 H(+) (MNXM1) [side 1] + N-acetyl-alpha-D-glucosamine (MNXM97255) [side 2]
Mass and charge balanced. Transport between compartments.
Compounds:
- N-Acetylglucosamine 6-phosphate (MNXM1364173; chebi:191640), C8H16NO9P, charge 0, SMILES CC(=O)N[C@@H]1[C@@H](O)[C@H](O)[C@@H](COP(=O)(O)O)O[C@@H]1O
- an [HPr]-L-histidine (MNXM162244; metacycM:Hpr-Histidine), C6H7N3O*2, charge 0, SMILES [*]N[C@@H](CC1=CNC=N1)C([*])=O
- an [HPr protein]-Npi-phospho-L-histidine (MNXM162243; metacycM:Hpr-pi-phospho-L-histidines), C6H6N3O4P*2, charge -2, SMILES [*]N[C@@H](CC1=CN=CN1P(=O)([O-])[O-])C([*])=O
- H(+) (MNXM1; mnx:PROTON), H, charge 1, SMILES [H+]
- N-acetyl-alpha-D-glucosamine (MNXM97255; chebi:44278), C8H15NO6, charge 0, SMILES CC(=O)N[C@@H]1[C@@H](O)[C@H](O)[C@@H](CO)O[C@@H]1O
EC numbers: 2.7.1.193 (protein-N(pi)-phosphohistidine--N-acetyl-D-glucosamine phosphotransferase)

The same reaction in each source database:
- MetaCyc RXN-15184: an [HPr protein]-Npi-phospho-L-histidine [inside] + N-acetyl-alpha-D-glucosamine [outside] => N-acetyl-alpha-D-glucosamine 6-phosphate [inside] + an [HPr]-L-histidine [inside]
